Organism: Homo sapiens
Source: Surfaceome, functional category of intercellular communication
Parent category: receptor

Members (25):
1. ASGR1, ASGR2, CD248, CD69, CLEC12A, CLEC12B, CLEC17A, CLEC1A, CLEC1B, CLEC2D, CLEC4G, CLEC4M, CLEC5A, CLEC7A, CLEC9A, DGCR2, KLRB1, KLRC1, KLRC2, KLRC3, KLRF1, KLRG1, KLRK1, LAYN, OLR1

Category: class e